MNXR183295: reaction in the MetaNetX namespace

Reaction: (Gal)2(GlcA)3(GlcNAc)2(Xyl)1(Ser)1 + UDP-N-acetyl-alpha-D-glucosamine = (Gal)2(GlcA)3(GlcNAc)3(Xyl)1(Ser)1 + UDP
Not balanced or not checked.
Compounds:
- (Gal)2(GlcA)3(GlcNAc)2(Xyl)1(Ser)1 (MNXM1100376; seedM:cpd31383)
- UDP-N-acetyl-alpha-D-glucosamine (MNXM1104529; chebi:57705), C17H25N3O17P2, charge -2, SMILES CC(=O)N[C@H]1[C@@H](OP(=O)([O-])OP(=O)([O-])OC[C@H]2O[C@@H](N3C=CC(=O)NC3=O)[C@H](O)[C@@H]2O)O[C@H](CO)[C@@H](O)[C@@H]1O
- (Gal)2(GlcA)3(GlcNAc)3(Xyl)1(Ser)1 (MNXM1100377; seedM:cpd31384)
- UDP (MNXM1102128; chebi:58223), C9H11N2O12P2, charge -3, SMILES O=C1C=CN([C@@H]2O[C@H](COP(=O)([O-])OP(=O)([O-])[O-])[C@@H](O)[C@H]2O)C(=O)N1

The same reaction in each source database:
- ModelSEED rxn40031: UDP-N-acetylglucosamine + (Gal)2(GlcA)3(GlcNAc)2(Xyl)1(Ser)1 = UDP + (Gal)2(GlcA)3(GlcNAc)3(Xyl)1(Ser)1
